MNXR118194: reaction in the MetaNetX namespace

Reaction: D-glucose + 4-hydroxybenzaldehyde + hydrogen cyanide = taxiphyllin + H2O
Mass and charge balanced.
EC numbers: 4.1.2

The same reaction in each source database:
- MetaCyc RXN-13600: taxiphyllin + H2O => 4-hydroxybenzaldehyde + hydrogen cyanide + D-glucopyranose
- ModelSEED rxn48470: H2O + Taxiphyllin = D-Glucose + HCN + p-Hydroxybenzaldehyde
